A compound

Properties:
  Formula: C3H7NO4S
  Exact mass: 153.0096
  Mol weight: 153.16

The compound described above: L-Cysteinal
KEGG compound C23159

Cross-references:
  PubChem: 528799009
